MNXR110626: R06901

Reaction: 5,6,7,8-tetrahydro-2-naphthoic acid (MNXM3871) = tetralin (MNXM9148)
Not balanced or not checked.

The same reaction in each source database:
- KEGG R06901: Tetralin <=> 5,6,7,8-Tetrahydro-2-naphthoic acid
- ModelSEED rxn07175 (R06901): Tetralin = 5,6,7,8-Tetrahydro-2-naphthoic acid
